Organism: Helicobacter pylori (strain ATCC 700392 / 26695) (Campylobacter pylori)

Sub-pathway: malonyl-CoA from acetyl-CoA
Step 1 of 1: Acetyl-coenzyme A carboxylase carboxyl transferase subunit alpha, gene accA (HP_0557), UniProt O25283, EC 2.1.3.15
  N(6)-carboxybiotinyl-L-lysyl-[protein] + acetyl-CoA = N(6)-biotinyl-L-lysyl-[protein] + malonyl-CoA [RHEA:54728]
  Location: Cytoplasm
  Evidence for the pathway: by sequence model

Pathway: malonyl-CoA biosynthesis (lipid metabolism) in Helicobacter pylori (strain ATCC 700392 / 26695) (Campylobacter pylori).
